gdpd5a (ZFIN:ZDB-GENE-091204-253)
GO-CAM causal activity model. Organism: Danio rerio.

Annotated activities:
- gdpd5a acts causally upstream of or within swimming behavior [PMID 29203233]
- gdpd5a acts causally upstream of or within hatching [PMID 29203233]
Other statements:
- gdpd5a (located in plasma membrane) [PMID 29203233]